Caption: Connecting the circadian clock and the time-compensated sun compass to the brain of Danaus plexippus. (a) Top left: molecular mechanism that underlies the circadian clock in the Monarch within neurons of the Pars lateralis (PL). The positive transcription factors CLOCK (CLK) and CYCLE (CYC) bind to E-boxes (CACGTG) on the promoters of the period (per), and probably timeless (tim) and cryptochrome 2 (cry2) genes and activate transcription. In the evening, the PER/CRY2/TIM (P/C2/T) proteins form a complex in the cytoplasm, with PER being phosphorylated during the night phase. Further phosphorylation leads to PER/CRY2 entering the nucleus late at night and CRY2 repressing CLK-CYC mediated transcription. At dawn, light activates the CRY1 blue light photoreceptor with resulting degradation of TIM in the cytoplasm. It is not known whether TIM enters the nucleus in these neurons as CRY1-mediated TIM degradation would also provide a derepression mechanism at dawn. However, CRY2 also cycles and is at low levels during the day so it is conceivable that CRY1 also acts in the nucleus to send a degradation signal to CRY2 at dawn. Top right: light stimulates receptors to UV polarized light in the dorsal rim (DR) of the retina. A CRY1 expressing pathway (double headed, orange) connects the DR to the circadian clock in the PL (and perhaps vice-versa), which in turn uses a CRY2 pathway (blue arrow) to connect with the central body (CB), which may house the sun compass that mediates navigation. There may also be a direct pathway (pink arrow) between the DR and the compass. (b) Schematic representation of neurons and fibers expressing different circadian clock proteins in monarch butterfly brain. Regions expressing TIM, PER, CRY1 and/or CRY2 are highlighted in red. In these areas the four clock proteins partially colocalize. Areas expressing TIM or CRY1 are indicated in green. In these regions the two clock proteins do not colocalize. CRY1 positive fibers are represented by continuous orange lines. Projections of dorsal rim area photoreceptors are indicated by dotted orange lines. Neurons and fibers expressing exclusively CRY2 are represented in blue and within the central body are shown as blue circles and blue hatching. Areas positive exclusively to TIM and PER are indicated in light blue and brown, respectively. PL, pars lateralis; PI, pars intercerebralis; SOG, subesophageal ganglion; CB, central body; LO, lobula; ME, medulla; LA, lamina; RE, retina (Modified from [,]).
Paper: Clocks, cryptochromes and Monarch migrations. Charalambos P Kyriacou. J Biol. 2009;8(6):55-55. PMC2737371, F2
Pathway figure: Connecting the circadian clock and the time-compensated sun compass to the brain of Danaus plexippus
